Curated chemical-gene interactions, Comparative Toxicogenomics Database
Organism: Rattus norvegicus

Effects on cell and tissue processes:
- the compound results in increased dopamine biosynthetic process, in Neostriatum (PMID 23458069)
- Quinpirole inhibits the reaction [the compound results in increased dopamine biosynthetic process], in Neostriatum (PMID 23458069)
- [Sodium Fluoride affects metabolic process] which results in decreased abundance of the compound analog, in Serum (PMID 34089294)

Compound: 4-Butyrolactone (MeSH D015107)
